S-adenosyl-L-methionine biosynthesis in Atriplex nummularia (Old man saltbush) (Atriplex johnstonii)

Class: Amino-acid biosynthesis

Sub-pathway: S-adenosyl-L-methionine from L-methionine
Step 1 of 1: S-adenosylmethionine synthase 1, gene SAMS1, UniProt Q7XZR1, EC 2.5.1.6
  L-methionine + ATP + H2O = S-adenosyl-L-methionine + phosphate + diphosphate [RHEA:21080]
  Cofactors: Mn(2+), Mg(2+), Co(2+), K(+)
  Location: Cytoplasm
  Function: Catalyzes the formation of S-adenosylmethionine from methionine and ATP. The reaction comprises two steps that are both catalyzed by the same enzyme: formation of S-adenosylmethionine (AdoMet) and triphosphate, and subsequent hydrolysis of the triphosphate (By similarity). May be involved in the synthesis of betain in response to abiotic stress such as high salinity (PubMed:15695433).
  Evidence for the pathway: by similarity
Step 1 of 1: S-adenosylmethionine synthase 2, gene SAMS2, UniProt Q6F3F3, EC 2.5.1.6
  L-methionine + ATP + H2O = S-adenosyl-L-methionine + phosphate + diphosphate [RHEA:21080]
  Cofactors: Mn(2+), Mg(2+), Co(2+), K(+)
  Location: Cytoplasm
  Evidence for the pathway: by similarity
Step 1 of 1: S-adenosylmethionine synthase 3, gene SAMS3, UniProt Q6F3F0, EC 2.5.1.6
  L-methionine + ATP + H2O = S-adenosyl-L-methionine + phosphate + diphosphate [RHEA:21080]
  Cofactors: Mn(2+), Mg(2+), Co(2+), K(+)
  Location: Cytoplasm
  Evidence for the pathway: by similarity
Step 1 of 1: S-adenosylmethionine synthase 4, gene SAMS4, UniProt Q6F3F1, EC 2.5.1.6
  L-methionine + ATP + H2O = S-adenosyl-L-methionine + phosphate + diphosphate [RHEA:21080]
  Cofactors: Mn(2+), Mg(2+), Co(2+), K(+)
  Location: Cytoplasm
  Evidence for the pathway: by similarity
